Curated chemical-gene interactions, Comparative Toxicogenomics Database
Organism: Bos taurus

The compound results in decreased activity of protein:
- CTSB, CTSL (PMID 16671891)

The compound affects the metabolism of protein:
- ALB (PMID 11487471)

Interactions in context:
- [Copper co-treated with Ascorbic Acid co-treated with ALB protein] promotes the reaction [the compound binds to imidazolone] (PMID 17390397)

Compound: Glyoxal (MeSH D006037)
